Reaction catalysed:
- indole + L-serine = L-tryptophan + H2O
Rhea reactions: indole + L-serine = L-tryptophan + H2O (RHEA:26434)

This is EC 4.2.1.122, tryptophan synthase (indole-salvaging).
Other names: tryptophan synthase beta2
Class: Lyases (EC 4.-.-.-) > Carbon-oxygen lyases (EC 4.2.-.-) > Hydro-lyases (EC 4.2.1.-)
Comments:
- Most mesophilic bacteria have a multimeric tryptophan synthase complex (EC 4.2.1.20) that forms L-tryptophan from L-serine and 1-C-(indol-3-yl)glycerol 3-phosphate via an indole intermediate.
- This intermediate, which is formed by the alpha subunits, is transferred in an internal tunnel to the beta units, which convert it to tryptophan.
- In thermophilic organisms the high temperature enhances diffusion and causes the loss of indole.
- This enzyme, which does not combine with the alpha unit to form a complex, salvages the lost indole back to L-tryptophan.
- It has a much lower Km for indole than the beta subunit of EC 4.2.1.20.
